Reaction catalysed:
- galactitol + NAD(+) = keto-L-tagatose + NADH + H(+)
Rhea reactions: galactitol + NAD(+) = keto-L-tagatose + NADH + H(+) (RHEA:51688)
Cofactors recorded on its proteins: a divalent metal cation (1)

Swiss-Prot proteins (1 in 1 organisms):
- Cereibacter sphaeroides (Rhodobacter sphaeroides): C0KTJ6

This is EC 1.1.1.406, galactitol 2-dehydrogenase (L-tagatose-forming).
Class: Oxidoreductases (EC 1.-.-.-) > Acting on the CH-OH group of donors (EC 1.1.-.-) > With NAD(+) or NADP(+) as acceptor (EC 1.1.1.-)
Comments:
- The enzyme, characterized in the bacterium Rhodobacter sphaeroides has a wide substrate specificity.
- In addition to galactitol, it primarily oxidizes D-threitol and xylitol, and in addition to L-tagatose, it primarily reduces L-erythrulose, D-ribulose and L-glyceraldehyde.
- It is specific for NAD(+).
- The enzyme does show activity with D-tagatose (cf. EC 1.1.1.16).
